Pathway: tetrahydrofolate interconversion
Organism: Psychrobacter cryohalolentis (strain ATCC BAA-1226 / DSM 17306 / VKM B-2378 / K5)

Class: One-carbon metabolism

Member: Bifunctional protein FolD, gene folD (Pcryo_0640), UniProt Q1QD30, EC 1.5.1.5, 3.5.4.9
  (6R)-5,10-methylene-5,6,7,8-tetrahydrofolate + NADP(+) = (6R)-5,10-methenyltetrahydrofolate + NADPH [RHEA:22812]
  (6R)-5,10-methenyltetrahydrofolate + H2O = (6R)-10-formyltetrahydrofolate + H(+) [RHEA:23700]
  Evidence for the pathway: by sequence model
Member: Serine hydroxymethyltransferase, gene glyA (Pcryo_0318), UniProt Q1QE01, EC 2.1.2.1
  (6R)-5,10-methylene-5,6,7,8-tetrahydrofolate + glycine + H2O = (6S)-5,6,7,8-tetrahydrofolate + L-serine [RHEA:15481]
  Cofactors: pyridoxal 5'-phosphate
  Location: Cytoplasm
  Function: Catalyzes the reversible interconversion of serine and glycine with tetrahydrofolate (THF) serving as the one-carbon carrier. This reaction serves as the major source of one-carbon groups required for the biosynthesis of purines, thymidylate, methionine, and other important biomolecules. Also exhibits THF-independent aldolase activity toward beta-hydroxyamino acids, producing glycine and aldehydes, via a retro-aldol mechanism.
  Evidence for the pathway: by sequence model
